MNXR171739: reaction in the MetaNetX namespace

Reaction: cytidine(2499) in 23S rRNA (MNXM1091196) + S-adenosyl-L-methionine (MNXM1363767) = 5-methylcytidine(2499) in 23S rRNA (MNXM1091197) + S-adenosyl-L-homocysteine (MNXM1102167)
Not balanced or not checked.
Compounds:
- cytidine(2499) in 23S rRNA (MNXM1091196; rheaG:16008)
- S-adenosyl-L-methionine (MNXM1363767; chebi:59789), C15H23N6O5S, charge 1, SMILES C[S+](CC[C@H]([NH3+])C(=O)[O-])C[C@H]1O[C@@H](N2C=NC3=C2N=CN=C3N)[C@H](O)[C@@H]1O
- 5-methylcytidine(2499) in 23S rRNA (MNXM1091197; rheaG:16009)
- S-adenosyl-L-homocysteine (MNXM1102167; chebi:57856), C14H20N6O5S, charge 0, SMILES NC1=NC=NC2=C1N=CN2[C@@H]1O[C@H](CSCC[C@H]([NH3+])C(=O)[O-])[C@@H](O)[C@H]1O

The same reaction in each source database:
- Rhea 62012: cytidine(2499) in 23S rRNA + S-adenosyl-L-methionine = 5-methylcytidine(2499) in 23S rRNA + S-adenosyl-L-homocysteine + H(+)
